Pathway: glycogen biosynthesis
Organism: Mycobacterium sp. (strain KMS)

Class: Glycan biosynthesis

Member: 1,4-alpha-glucan branching enzyme GlgB, gene glgB (Mkms_3935), UniProt A1UJW9, EC 2.4.1.18
  Transfers a segment of a (1->4)-alpha-D-glucan chain to a primary hydroxy group in a similar glucan chain.
  Function: Catalyzes the formation of the alpha-1,6-glucosidic linkages in glycogen by scission of a 1,4-alpha-linked oligosaccharide from growing alpha-1,4-glucan chains and the subsequent attachment of the oligosaccharide to the alpha-1,6 position.
  Evidence for the pathway: by sequence model
Member: Maltokinase, gene mak (Mkms_5209), UniProt A1UNJ0, EC 2.7.1.175
  D-maltose + ATP = alpha-maltose 1-phosphate + ADP + H(+) [RHEA:31915]
